Relations of Homo sapiens SERPINA7P1 in Comparative Toxicogenomics Database, through Pathway Commons

SERPINA7P1 is affected by butanal [PMID 26079696].